Category: D-Glutamine and D-glutamate metabolism
Organism: Homo sapiens
Source: KEGG-PC, pathway

Members (2):
- GLS, GLUD2